MNXR167096: reaction in the MetaNetX namespace

Reaction: a 1-acyl-sn-glycero-3-phosphoethanolamine (MNXM1107784) + a cardiolipin (MNXM731149) = a 1,2-diacyl-sn-glycero-3-phosphoethanolamine (MNXM1108118) + 1'-[1,2-diacyl-sn-glycero-3-phospho],3'-[1-acyl-sn-glycero-3-phospho]-glycerol (MNXM733508)
Not balanced or not checked.

The same reaction in each source database:
- Rhea 35843: 1'-[1,2-diacyl-sn-glycero-3-phospho],3'-[1-acyl-sn-glycero-3-phospho]-glycerol + a 1,2-diacyl-sn-glycero-3-phosphoethanolamine = a cardiolipin + a 1-acyl-sn-glycero-3-phosphoethanolamine
